MNXR131464: (RS)-norcoclaurine 6-O-methyltransferase

Reaction: S-adenosyl-L-homocysteine (MNXM1102167) + (S)-N-norlaudanidine (MNXM165385) = (S)-S-adenosyl-L-methionine (MNXM1363766) + (S)-Norprotosinomenine (MNXM165386)
Not balanced or not checked.
Compounds:
- S-adenosyl-L-homocysteine (MNXM1102167; chebi:57856), C14H20N6O5S, charge 0, SMILES NC1=NC=NC2=C1N=CN2[C@@H]1O[C@H](CSCC[C@H]([NH3+])C(=O)[O-])[C@@H](O)[C@H]1O
- (S)-N-norlaudanidine (MNXM165385; sabiorkM:27938)
- (S)-S-adenosyl-L-methionine (MNXM1363766; chebi:142094), C15H23N6O5S, charge 1, SMILES C[S@@+](CC[C@H]([NH3+])C(=O)[O-])C[C@H]1O[C@@H](N2C=NC3=C2N=CN=C3N)[C@H](O)[C@@H]1O
- (S)-Norprotosinomenine (MNXM165386; sabiorkM:27939)
EC numbers: 2.1.1.128 ((RS)-norcoclaurine 6-O-methyltransferase)

The same reaction in each source database:
- SABIO-RK 12716: S-Adenosyl-L-methionine + (S)-Norprotosinomenine = S-Adenosyl-L-homocysteine + (S)-N-norlaudanidine
